Organism: Homo sapiens
Category: Metabolite Pathway / Drug Action

Description
Magnesium Salicylate is a nonsteroidal anti-inflammatory drug. It can be used to treat mild to moderate muscular pain such as headaches, general back pain and other joint pain. Magnesium Salicylate can block prostaglandin synthesis by the action of inhibition of prostaglandin G/H synthase 1 and 2. Prostaglandin G/H synthase 1 and 2 catalyze the arachidonic acid to prostaglandin G2, and also catalyze prostaglandin G2 to prostaglandin H2 in the metabolism pathway. Decreased prostaglandin synthesis in many animal model's cell is caused by presence of Magnesium Salicylate.

Steps
1. PC(14:0/20:4(5Z,8Z,11Z,14Z)) + Water <=> LysoPC(14:0/0:0) + Arachidonic acid; catalysed by Cytosolic phospholipase A2 beta (PLA2G4B); EC 3.1.1.4; in Cytoplasm
2. Arachidonic acid + Oxygen + NADPH => Water + NADP + 20-Hydroxyeicosatetraenoic acid; catalysed by Leukotriene-B(4) omega-hydroxylase 2 (CYP4F3); in Endoplasmic Reticulum
3. Oxygen + Arachidonic acid => 12(S)-HPETE; catalysed by Arachidonate 12-lipoxygenase, 12S-type (ALOX12); in Cytoplasm
4. 12(S)-HPETE => 12(S)-HETE; spontaneous; in Endoplasmic Reticulum
5. 12(S)-HPETE => 12-KETE; spontaneous; in Endoplasmic Reticulum
6. Oxygen + Arachidonic acid => 15(S)-HPETE; catalysed by Arachidonate 15-lipoxygenase (ALOX15); in Cytoplasm
7. 15(S)-HPETE => 5,6-Epoxytetraene; spontaneous; in Endoplasmic Reticulum
8. 5,6-Epoxytetraene => Leukotriene A4; spontaneous; in Endoplasmic Reticulum
9. Water + Leukotriene A4 => Leukotriene B4; catalysed by Leukotriene A-4 hydrolase (LTA4H); EC 3.3.2.6; in Cytoplasm
10. Oxygen + NADPH + Leukotriene B4 => Water + 20-Hydroxy-leukotriene B4 + NADP; catalysed by Leukotriene-B(4) omega-hydroxylase 1 (CYP4F2); in Endoplasmic Reticulum Membrane
11. 20-Hydroxy-leukotriene B4 => 20-Carboxy-leukotriene B4; spontaneous; in Endoplasmic Reticulum
12. Leukotriene B4 => 12-Keto-leukotriene B4; spontaneous; in Endoplasmic Reticulum Membrane
13. Leukotriene A4 + Glutathione => Leukotriene C4; catalysed by Leukotriene C4 synthase (LTC4S); EC 4.4.1.20; in Endoplasmic Reticulum Membrane
14. Water + Leukotriene C4 => Leukotriene D4 + L-Glutamic acid; catalysed by Gamma-glutamyltranspeptidase 1 (GGT1); in Cytoplasm
15. 15(S)-HPETE + 2 Glutathione => Water + Oxidized glutathione + 15(S)-HETE; catalysed by Glutathione peroxidase 1 (GPX1); EC 1.11.1.9; in Cytoplasm
16. 15(S)-HPETE + Oxygen => Water + 15H-11,12-EETA; catalysed by Cytochrome P450 2C8 (CYP2C8); EC 1.14.14.1; in Endoplasmic Reticulum Membrane
17. Oxygen + 15H-11,12-EETA => Water + 11,12,15-THETA; catalysed by Cytochrome P450 2C8 (CYP2C8); EC 1.14.14.1; in Endoplasmic Reticulum Membrane
18. 15(S)-HPETE + Oxygen => Water + 11H-14,15-EETA; catalysed by Cytochrome P450 2C8 (CYP2C8); EC 1.14.14.1; in Endoplasmic Reticulum Membrane
19. Oxygen + 11H-14,15-EETA => Water + 11,14,15-THETA; catalysed by Cytochrome P450 2C8 (CYP2C8); EC 1.14.14.1; in Endoplasmic Reticulum Membrane
20. Oxygen + Arachidonic acid => 8(S)-HPETE; catalysed by Arachidonate 15-lipoxygenase B (ALOX15B); in Cytoplasm
21. 8(S)-HPETE => 8-HETE; spontaneous; in Endoplasmic Reticulum
22. Arachidonic acid + Oxygen => Water + 20-Hydroxyeicosatetraenoic acid; catalysed by Cytochrome P450 4F8 (CYP4F8) in Endoplasmic Reticulum, Cytochrome P450 2U1 (CYP2U1), Cytochrome P450 4A11 (CYP4A11); EC 1.14.15.3; in Endoplasmic Reticulum Membrane
23. Arachidonic acid => 8-Isoprostane; spontaneous; in Endoplasmic Reticulum
24. 8-Isoprostane => 2,3-Dinor-8iso prostaglandin F1α; spontaneous; in Endoplasmic Reticulum
25. 8-Isoprostane => 2,3-Dinor-8iso prostaglandin F2α; spontaneous; in Endoplasmic Reticulum
26. Oxygen + Arachidonic acid => Water + 5,6-Epoxy-8,11,14-eicosatrienoic acid; catalysed by Cytochrome P450 2B6 (CYP2B6); EC 1.14.13.-; in Endoplasmic Reticulum Membrane
27. Water + 5,6-Epoxy-8,11,14-eicosatrienoic acid => 5,6-DHET; catalysed by Epoxide hydratase 2 (EPHX2); in Cytoplasm
28. Oxygen + Arachidonic acid => Water + 8,9-Epoxyeicosatrienoic acid; catalysed by Cytochrome P450 2B6 (CYP2B6); EC 1.14.13.-; in Endoplasmic Reticulum Membrane
29. Water + 8,9-Epoxyeicosatrienoic acid => 8,9-DiHETrE; catalysed by Epoxide hydratase 2 (EPHX2); in Cytoplasm
30. Oxygen + Arachidonic acid => Water + 5-HPETE; catalysed by Arachidonate 5-lipoxygenase (ALOX5); EC 1.13.11.34; in Cytoplasm
31. 5-HPETE + 2 Glutathione => 5-HETE + Water + Oxidized glutathione; catalysed by Glutathione peroxidase 1 (GPX1); EC 1.11.1.9; in Cytoplasm
32. 5-HETE => 5-KETE; spontaneous; in Endoplasmic Reticulum
33. Oxygen + 5-HPETE => Water + Leukotriene A4; catalysed by Arachidonate 5-lipoxygenase (ALOX5); EC 1.13.11.34; in Cytoplasm
34. Oxygen + Arachidonic acid => 19(S)-HETE + Water; catalysed by Cytochrome P450 2U1 (CYP2U1), Cytochrome P450 2J2 (CYP2J2), Cytochrome P450 2E1 (CYP2E1); in Endoplasmic Reticulum Membrane
35. Oxygen + Arachidonic acid => 12(R)-HPETE; catalysed by Arachidonate 12-lipoxygenase, 12R-type (ALOX12B); EC 1.13.11.-; in Endoplasmic Reticulum Membrane
36. 12(R)-HPETE => 12(R)-HETE; spontaneous; in Endoplasmic Reticulum
37. Oxygen + Arachidonic acid => Water + 11,12-Epoxyeicosatrienoic acid; catalysed by Cytochrome P450 2B6 (CYP2B6); EC 1.14.13.-; in Endoplasmic Reticulum Membrane
38. 11,12-Epoxyeicosatrienoic acid + Water => 11,12-DiHETrE; catalysed by Epoxide hydratase 2 (EPHX2); in Cytoplasm
39. Oxygen + Arachidonic acid => Water + 16(R)-HETE; catalysed by Cytochrome P450 2C8 (CYP2C8); EC 1.14.14.1; in Endoplasmic Reticulum Membrane
40. Oxygen + Arachidonic acid => Water + 14,15-Epoxy-5,8,11-eicosatrienoic acid; catalysed by Cytochrome P450 2B6 (CYP2B6); EC 1.14.13.-; in Endoplasmic Reticulum Membrane
41. 14,15-Epoxy-5,8,11-eicosatrienoic acid + Water => 14,15-DiHETrE; catalysed by Epoxide hydratase 2 (EPHX2); in Cytoplasm
42. 2 Oxygen + Arachidonic acid => Prostaglandin G2; catalysed by Prostaglandin G/H synthase 2 (PTGS2), Prostaglandin G/H synthase 1 (PTGS1); EC 1.14.99.1; in Endoplasmic Reticulum Membrane
43. Prostaglandin G2 => Water + Prostaglandin H2; catalysed by Prostaglandin G/H synthase 2 (PTGS2), Prostaglandin G/H synthase 1 (PTGS1); EC 1.14.99.1; in Endoplasmic Reticulum Membrane
44. Prostaglandin H2 => Thromboxane A2; catalysed by Thromboxane-A synthase (TBXAS1); EC 5.3.99.5; in Endoplasmic Reticulum Membrane
45. Thromboxane A2 => Thromboxane B2; spontaneous; in Endoplasmic Reticulum
46. Thromboxane B2 => 11-Dehydro-thromboxane B2; spontaneous; in Endoplasmic Reticulum
47. Prostaglandin H2 => Prostaglandin I2; catalysed by Prostacyclin synthase (PTGIS); EC 5.3.99.4; in Endoplasmic Reticulum Membrane
48. Prostaglandin I2 => 6-Keto-prostaglandin F1a; spontaneous; in Endoplasmic Reticulum
49. 6-Keto-prostaglandin F1a => 6-Ketoprostaglandin E1; spontaneous; in Endoplasmic Reticulum
50. Prostaglandin H2 => Prostaglandin E2; catalysed by Prostaglandin E synthase (PTGES); EC 5.3.99.3; in Endoplasmic Reticulum Membrane
51. Prostaglandin E2 + NADPH => Prostaglandin F2a + NADP; catalysed by Carbonyl reductase [NADPH] 1 (CBR1); in Cytoplasm
52. Prostaglandin E2 => Prostaglandin A2; spontaneous; in Endoplasmic Reticulum
53. Prostaglandin A2 => Prostaglandin-c2; spontaneous; in Endoplasmic Reticulum
54. Prostaglandin-c2 => Prostaglandin B2; spontaneous; in Endoplasmic Reticulum
55. Prostaglandin H2 => Prostaglandin D2; catalysed by Prostaglandin-H2 D-isomerase (PTGDS); EC 5.3.99.2; in Cytoplasm
56. Prostaglandin D2 => Prostaglandin J2; spontaneous; in Endoplasmic Reticulum
57. Prostaglandin J2 => δ-12-Prostaglandin J2; spontaneous; in Endoplasmic Reticulum
58. δ-12-Prostaglandin J2 => 15-Deoxy-d-12,14-PGJ2; spontaneous; in Endoplasmic Reticulum
59. Prostaglandin D2 + NADPH => 11-Epi-PGF2a + NADP; catalysed by Aldo-keto reductase family 1 member C3 (AKR1C3); in Cytoplasm
60. Prostaglandin H2 => Prostaglandin F2a; catalysed by Prostamide/prostaglandin F synthase (PRXL2B); EC 1.11.1.20; in Cytoplasm

Regulation
Inhibition (-): Magnesium salicylate [Cytosol]; Prostaglandin G/H synthase 1 (PTGS1) [Endoplasmic Reticulum]; Magnesium salicylate inhibition of Prostaglandin G/H synthase 1
Inhibition (-): Prostaglandin G/H synthase 2 (PTGS2) [Endoplasmic Reticulum]; Magnesium salicylate inhibition of Prostaglandin G/H synthase 2; Magnesium salicylate [Cytosol]

Linked pathways
Magnesium salicylate inhibition of Prostaglandin G/H synthase 2; Magnesium salicylate inhibition of Prostaglandin G/H synthase 1

Proteins
Cytochrome P450 4A11 (CYP4A11, Q02928); Aldo-keto reductase family 1 member C3 (AKR1C3, P42330); Leukotriene C4 synthase (LTC4S, Q16873); Glutathione peroxidase 1 (GPX1, P07203); Cytochrome P450 2U1 (CYP2U1, Q7Z449); Cytochrome P450 2E1 (CYP2E1, P05181); Cytochrome P450 2B6 (CYP2B6, P20813); Cytochrome P450 4F8 (CYP4F8, P98187); Cytochrome P450 2J2 (CYP2J2, P51589); Cytochrome P450 2C8 (CYP2C8, P10632); Prostaglandin-H2 D-isomerase (PTGDS, P41222); Thromboxane-A synthase (TBXAS1, P24557); Prostaglandin E synthase (PTGES, O14684); Carbonyl reductase [NADPH] 1 (CBR1, P16152); Cytosolic phospholipase A2 beta (PLA2G4B, P0C869); Prostacyclin synthase (PTGIS, Q16647); Bifunctional epoxide hydrolase 2 (EPHX2, P34913); Gamma-glutamyltranspeptidase 1 (GGT1, P19440); Leukotriene-B(4) omega-hydroxylase 2 (CYP4F3, Q08477); Leukotriene-B(4) omega-hydroxylase 1 (CYP4F2, P78329); Leukotriene A-4 hydrolase (LTA4H, P09960); Prostamide/prostaglandin F synthase (PRXL2B, Q8TBF2); Arachidonate 15-lipoxygenase (ALOX15, P16050); Arachidonate 12-lipoxygenase, 12S-type (ALOX12, P18054); Arachidonate 15-lipoxygenase B (ALOX15B, O15296); Prostaglandin G/H synthase 1 (PTGS1, P23219); Prostaglandin G/H synthase 2 (PTGS2, P35354); Arachidonate 5-lipoxygenase (ALOX5, P09917); Arachidonate 12-lipoxygenase, 12R-type (ALOX12B, O75342)

Metabolites
11,12,15-THETA; 11,12-DiHETrE; 11,12-Epoxyeicosatrienoic acid; 11,14,15-THETA; 11-Dehydro-thromboxane B2; 11-Epi-PGF2a; 11H-14,15-EETA; 12(R)-HETE; 12(R)-HPETE; 12(S)-HETE; 12(S)-HPETE; 12-KETE; 12-Keto-leukotriene B4; 14,15-DiHETrE; 14,15-Epoxy-5,8,11-eicosatrienoic acid; 15(S)-HETE; 15(S)-HPETE; 15-Deoxy-d-12,14-PGJ2; 15H-11,12-EETA; 16(R)-HETE; 19(S)-HETE; 2,3-Dinor-8iso prostaglandin F1α; 2,3-Dinor-8iso prostaglandin F2α; 20-Carboxy-leukotriene B4; 20-Hydroxy-leukotriene B4; 20-Hydroxyeicosatetraenoic acid; 5,6-DHET; 5,6-Epoxy-8,11,14-eicosatrienoic acid; 5,6-Epoxytetraene; 5-HETE; 5-HPETE; 5-KETE; 6-Keto-prostaglandin F1a; 6-Ketoprostaglandin E1; 8(S)-HPETE; 8,9-DiHETrE; 8,9-Epoxyeicosatrienoic acid; 8-HETE; 8-Isoprostane; Arachidonic acid; Glutathione; L-Glutamic acid; Leukotriene A4; Leukotriene B4; Leukotriene C4; Leukotriene D4; LysoPC(14:0/0:0); Magnesium salicylate; NADP; NADPH; Oxidized glutathione; Oxygen; PC(14:0/20:4(5Z,8Z,11Z,14Z)); Prostaglandin A2; Prostaglandin B2; Prostaglandin D2; Prostaglandin E2; Prostaglandin F2a; Prostaglandin G2; Prostaglandin H2; Prostaglandin I2; Prostaglandin J2; Prostaglandin-c2; Thromboxane A2; Thromboxane B2; Water; δ-12-Prostaglandin J2

References
PMID 11464731, PMID 6849732, PMID 8181472, PMID 8473346, PMID 1380156, PMID 2512924, PMID 1907252, PMID 1734857, PMID 10492403, PMID 10860554, PMID 10833273, PMID 3654641, PMID 2821541, PMID 7628486, PMID 8052639, PMID 7937884, PMID 8626689, PMID 2904146, PMID 2907498, PMID 2563599, PMID 10220143, PMID 12496980, PMID 3658677, PMID 8185632, PMID 11281454

Pathway: Magnesium Salicylate Action Pathway (SMP0000698, PW000675)